Possible Homo sapiens genes, matched automatically to the figure's text: ARF6, F2, LDLR, KIN, EPS15, EHD2, EGFR, EHD4, CHM, STAM, VPS36, VPS25, CHMP3

Caption: Representative KEGG pathway change of Endocytosis. Red indicate the differential proteins located in KEGG pathway.
Paper: Stromal proteome expression profile and muscle-invasive bladder cancer research. Haitao Niu, et al. Cancer Cell Int. 2012;12:39-39. PMC3489783, F3
Pathway figure: Representative KEGG pathway change of Endocytosis
